One subsystem of OptFlux repository model iAC560, a genome-scale metabolic model of Leishmania major strain Friedlin: 15 reactions and 10 genes.

reaction | equation | compartment | EC | gene rule | PMID
Deoxyribokinase | ATP + Deoxyribose ⇌ 2 Deoxy D ribose 5 phosphate + ADP + H | cytosol | 2.7.1.15 | LmjF27.0420 | -
Deoxyribose-phosphate aldolase | 2 Deoxy D ribose 5 phosphate ⇌ Acetaldehyde + Glyceraldehyde 3 phosphate | cytosol | 4.1.2.4 | LmjF06.1070 | -
transaldolase | Glyceraldehyde 3 phosphate + Sedoheptulose 7 phosphate ⇌ D Erythrose 4 phosphate + D Fructose 6 phosphate | cytosol | 2.2.1.2 | LmjF16.0760 | -
transketolase | D Erythrose 4 phosphate + D Xylulose 5 phosphate ⇌ D Fructose 6 phosphate + Glyceraldehyde 3 phosphate | cytosol | 2.2.1.1 | LmjF24.2060 | -
transketolase | alpha D Ribose 5 phosphate + D Xylulose 5 phosphate ⇌ Glyceraldehyde 3 phosphate + Sedoheptulose 7 phosphate | cytosol | 2.2.1.1 | LmjF24.2060 | -
glucose 6-phosphate dehydrogenase | beta D glucose 6 phosphate + NADP+ → 6 phospho D glucono 1 5 lactone + H + Nicotinamide adenine dinucleotide phosphate reduced | cytosol | 1.1.1.49 | LmjF34.0080 | -
6-phosphogluconolactonase | 6 phospho D glucono 1 5 lactone + H2O → 6 Phospho D gluconate + H | cytosol | 3.1.1.31 | LmjF26.2700 | -
phosphogluconate dehydrogenase | 6 Phospho D gluconate + NADP+ → CO2 + Nicotinamide adenine dinucleotide phosphate reduced + D Ribulose 5 phosphate | cytosol | 1.1.1.44 | LmjF35.3340 | -
ribulose 5-phosphate 3-epimerase | D Ribulose 5 phosphate ⇌ D Xylulose 5 phosphate | cytosol | 5.1.3.1 | LmjF33.1570 | -
ribose-5-phosphate isomerase | alpha D Ribose 5 phosphate ⇌ D Ribulose 5 phosphate | cytosol | 5.3.1.6 | LmjF28.1970 | -
glucose 6-phosphate dehydrogenase, glycosomal | beta D glucose 6 phosphate + NADP+ → 6 phospho D glucono 1 5 lactone + H + Nicotinamide adenine dinucleotide phosphate reduced | glycosome | 1.1.1.49 | LmjF34.0080 | -
6-phosphogluconolactonase; glycosomal | 6 phospho D glucono 1 5 lactone + H2O → 6 Phospho D gluconate + H | glycosome | 3.1.1.31 | LmjF26.2700 | -
ribulose 5-phosphate 3-epimerase | D Ribulose 5 phosphate ⇌ D Xylulose 5 phosphate | glycosome | 5.1.3.1 | LmjF35.3680 | -
transketolase; glycosomal | alpha D Ribose 5 phosphate + D Xylulose 5 phosphate ⇌ Glyceraldehyde 3 phosphate + Sedoheptulose 7 phosphate | glycosome | 2.2.1.1 | LmjF24.2060 | -
transketolase; glycosomal | D Erythrose 4 phosphate + D Xylulose 5 phosphate ⇌ D Fructose 6 phosphate + Glyceraldehyde 3 phosphate | glycosome | 2.2.1.1 | LmjF24.2060 | -

Genes: LmjF27.0420, LmjF06.1070, LmjF34.0080, LmjF35.3340, LmjF26.2700, LmjF33.1570, LmjF35.3680, LmjF28.1970, LmjF16.0760, LmjF24.2060

Subsystem: *Pentose Phosphate Pathway